Guyton Model: Angiotensin (CellML model)

Publication: PMID 4334846

This CellML model has been validated. Due to the differences between procedural code (in this case C-code) and declarative languages (CellML), some aspects of the original model were not able to be encapsulated by the CellML model (such as the damping of variables). This may effect the transient behaviour of the model, however the steady-state behaviour would remain the same. The equations in this file and the steady-state output from the model conform to the results from the MODSIM program.
Arthur Guyton (1919-2003) was an American physiologist who became famous for his 1950s experiments in which he studied the physiology of cardiac output and its relationship with the peripheral circulation. The results of these experiments challenged the conventional wisdom that it was the heart itself that controlled cardiac output. Instead Guyton demonstrated that it was the need of the body tissues for oxygen which was the real regulator of cardiac output. The "Guyton Curves" describe the relationship between right atrial pressures and cardiac output, and they form a foundation for understanding the physiology of circulation.
The Guyton model of fluid, electrolyte, and circulatory regulation is an extensive mathematical model of human circulatory physiology, capable of simulating a variety of experimental conditions, and contains a number of linked subsystems relating to circulation and its neuroendocrine control.
This is a CellML translation of the Guyton model of the regulation of the circulatory system. The complete model consists of separate modules each of which characterise a separate physiological subsystems. The Circulation Dynamics is the primary system, to which other modules/blocks are connected. The other modules characterise the dynamics of the kidney, electrolytes and cell water, thirst and drinking, hormone regulation, autonomic regulation, cardiovascular system etc, and these feedback on the central circulation model. The CellML code in these modules is based on the C code from the programme C-MODSIM created by Dr Jean-Pierre Montani.
This particular CellML model describes the control functions of angiotensin, beginning with the control of angiotensin formation by the kidneys in response to changes in the rate of flow of fluid in the renal tubules at the macula densa (MDFLW), and extending through a series of curve-fitting and sensitivity controlled equations to determine the multiple feedback effects of angiotensin to control the various aspects of circulatory function.
There are several publications referring to the Guyton model. One of these papers is cited below:
Circulation: Overall Regulation, A.C. Guyton, T.G. Coleman, and H.J. Granger, 1972, Annual Review of Physiology , 34, 13-44. (A PDF version of the article are available to journal subscribers on the Annual Review of Physiology website.) PubMed ID: 4334846

Component angiotensin
  values: MDFLW = 1.00051
Component instantaneous_angiotensin_formation
  MDFLW3 = MDFLW
  ANGSCR = {1 / (1 + (MDFLW3 - 1) * 72) if MDFLW3 > 1; otherwise 10 - 9 / (1 + (1 - MDFLW3) * 8)}
Component time_delayed_angiotensin_formation
  values: ANX1 = 0
  ANX = (ANGSCR - 1) * ANXM
  d(ANX1)/dtime = (ANX - ANX1) / ANV
Component total_angiotensin_formation
  ANPRT = (ANGSCR + ANX1) * REK
  ANPR = {1e-05 if ANPRT < 1e-05; otherwise ANPRT}
Component artificial_angiotensin_formation
  ANPR1 = {ANGKNS if ANGKNS > 0; otherwise ANPR + ANGINF}
Component angiotensin_concentration
  values: ANC = 0.859476
  d(ANC)/dtime = (ANPR1 - ANC) / ANT
Component general_angiotensin_multiplier
  ANM = ANMUL - (ANMUL - 1) / ((ANMLL - 1) / (ANMLL - ANMUL) * (ANC - 1) * ANCSNS + 1)
Component angiotensin_effect_on_circulation
  ANU1 = (ANM - 1) * ANUM + 1
  ANU = {ANULL if ANU1 < ANULL; otherwise ANU1}
Component angiotensin_effect_on_venous_constriction
  ANUVN = (ANU - 1) * ANUVM + 1
Component parameter_values
  values: ANXM = 0, ANV = 5000, REK = 1, ANGINF = 0, ANGKNS = 0, ANT = 12, Z12 = 5, ANMUL = 1.8, ANMLL = 0.7, ANCSNS = 0.4, ANULL = 0.8, ANUM = 6, ANUVM = 0